MNXR170885: reaction in the MetaNetX namespace

Reaction: GMP + methylglyoxal = N(2)-(1-hydroxy-2-oxopropyl)-GMP
Mass and charge balanced.
Compounds:
- GMP (MNXM1101285; chebi:58115), C10H12N5O8P, charge -2, SMILES NC1=NC2=C(N=CN2[C@@H]2O[C@H](COP(=O)([O-])[O-])[C@@H](O)[C@H]2O)C(=O)N1
- methylglyoxal (MNXM310; chebi:17158), C3H4O2, charge 0, SMILES CC(=O)C=O
- N(2)-(1-hydroxy-2-oxopropyl)-GMP (MNXM746501; chebi:141575), C13H16N5O10P, charge -2, SMILES CC(=O)C(O)NC1=NC2=C(N=CN2[C@@H]2O[C@H](COP(=O)([O-])[O-])[C@@H](O)[C@H]2O)C(=O)N1

The same reaction in each source database:
- Rhea 57236: methylglyoxal + GMP = N(2)-(1-hydroxy-2-oxopropyl)-GMP
